Theophylline
Cricetinae, Comparative Toxicogenomics Database, MeSH D013806

Effects on cell and tissue processes:
- Theophylline inhibits the reaction [4-(N-methyl-N-nitrosamino)-1-(3-pyridyl)-1-butanone results in increased cell population proliferation], in Lung, Neuroendocrine Cells, Cells, Cultured (PMID 17459420)
